iAB_RBC_283: genome-scale metabolic model of Homo sapiens
A model in the BiGG Models knowledgebase.

The model has 469 reactions, 342 metabolites and 346 genes. Metabolites by compartment: cytosol 266, extracellular space 76.

Subsystems (reactions, genes):
- Transport, Extracellular: 77, 42
- Extracellular exchange: 76, 0
- Glycerophospholipid Metabolism: 67, 39
- Inositol Phosphate Metabolism: 40, 8
- Intracellular source/sink: 23, 0
- Nucleotides: 19, 51
- Diacylglycerol Synthesis: 17, 10
- Glycolysis/Gluconeogenesis: 15, 23
- NAD Metabolism: 11, 7
- Pentose Phosphate Pathway: 10, 10
- Aminosugar Metabolism: 9, 10
- Fructose and Mannose Metabolism: 8, 17
- Vitamin B6 Metabolism: 8, 4
- Heme Biosynthesis: 7, 6
- Pentose and Glucuronate Interconversions: 7, 3
- Galactose metabolism: 6, 6
- Methionine Salvage: 5, 3
- Carnitine shuttle: 5, 2
- Glutathione Metabolism: 5, 9
- Riboflavin Metabolism: 4, 4
- Purine Catabolism: 4, 3
- Urea cycle/amino group metabolism: 4, 4
- Fatty acid activation: 4, 1
- Pyruvate Metabolism: 4, 3
- Thiamine Metabolism: 4, 2
- Salvage Pathway: 3, 2
- Methionine Metabolism: 3, 4
- Heme Degradation: 3, 5
- Tyrosine metabolism: 3, 2
- Citric Acid Cycle: 3, 3
- Arginine and Proline Metabolism: 2, 2
- Glutamate metabolism: 2, 2
- Pyrimidine Biosynthesis: 2, 1
- ROS Detoxification: 1, 1
- ': 1, 0
- Miscellaneous: 1, 3
- Pyrimidine Catabolism: 1, 1
- Eicosanoid Metabolism: 1, 1
- Ascorbate and Aldarate Metabolism: 1, 0
- Phenylalanine metabolism: 1, 1
- Oxidative Phosphorylation: 1, 1
- Starch and Sucrose Metabolism: 1, 1